EC 1.1.1.402: D-erythritol 1-phosphate dehydrogenase

Reaction catalysed:
- D-erythritol 1-phosphate + NADP(+) = D-erythrulose 1-phosphate + NADPH + H(+)
Comments:
- The enzyme, characterized from the pathogenic bacterium Brucella abortus, which causes brucellosis in livestock, participates in erythritol catabolism.
Class: Oxidoreductases (EC 1.-.-.-) > Acting on the CH-OH group of donors (EC 1.1.-.-) > With NAD(+) or NADP(+) as acceptor (EC 1.1.1.-)
Rhea reactions: D-erythritol 1-phosphate + NADP(+) = D-erythrulose 1-phosphate + NADPH + H(+) (RHEA:49620)
Cofactors recorded on its proteins: FAD (1)
Pathways recorded on its proteins:
- Carbohydrate metabolism; erythritol degradation (1)

Swiss-Prot proteins (1 in 1 organisms):
- Brucella abortus (strain 2308): eryB (Q2YIQ2)
